EC 5.1.3.26: N-acetyl-alpha-D-glucosaminyl-diphospho-ditrans,octacis-undecaprenol 4-epimerase

Other names: GlcNAc-P-P-Und 4-epimerase
Class: Isomerases (EC 5.-.-.-) > Racemases and epimerases (EC 5.1.-.-) > Acting on carbohydrates and derivatives (EC 5.1.3.-)
Reaction catalysed:
- N-acetyl-alpha-D-glucosaminyl-di-trans,octa-cis-undecaprenyl diphosphate = N-acetyl-alpha-D-galactosaminyl-di-trans,octa-cis-undecaprenyl diphosphate
Rhea reactions: N-acetyl-alpha-D-glucosaminyl-di-trans,octa-cis-undecaprenyl diphosphate = N-acetyl-alpha-D-galactosaminyl-di-trans,octa-cis-undecaprenyl diphosphate (RHEA:34103)
Comments:
- The enzyme is involved in biosynthesis of the repeating tetrasaccharide unit of the O-antigen produced by some Gram-negative bacteria.
Cofactors recorded on its proteins: NAD(+) (1)
Pathways recorded on its proteins:
- Bacterial outer membrane biogenesis; LPS O-antigen biosynthesis (1)

Swiss-Prot proteins (1 in 1 organisms):
- Escherichia coli O157:H7: gnu (Q8X7P7)
